Compound: Cucurbitacin B
KEGG compound C08794

[Properties]
  Formula: C32H46O8
  Exact mass: 558.3193
  Mol weight: 558.70

[Reactions]
  23,24-Dihydrocucurbitacin B + NAD+ <=> Cucurbitacin B + NADH + H+ (R03763, EC 1.3.1.5)
  23,24-Dihydrocucurbitacin B + NADP+ <=> Cucurbitacin B + NADPH + H+ (R03764, EC 1.3.1.5)
  Cucurbitacin D + Acetyl-CoA <=> Cucurbitacin B + CoA (R12840, EC 2.3.1.-)

[Pathways]
  Biosynthesis of various alkaloids (map00996)
  Biosynthesis of secondary metabolites (map01110)

[Classification]
  Lipids > ST  Sterol lipids > ST01 Sterols > ST0101 Cholesterol and derivatives
  Phytochemical compounds > Terpenoids > Triterpenoids (C30) > Cucurbitanes
  Secondary metabolites in pathway maps [br08011.html] > Biosynthetic pathways and modules of secondary metabolites

[Cross-references]
  CAS: 6199-67-3
  PubChem: 10987
  ChEBI: 3941
  LIPIDMAPS: LMST01010104
  KNApSAcK: C00003683
  J-GLOBAL: J8.359C
